sophocarpine
Mus musculus, Comparative Toxicogenomics Database, MeSH C035933

Interactions in context:
- sophocarpine inhibits the reaction [Lipopolysaccharides results in increased secretion of IL6 protein] (PMID 21978812)
- sophocarpine inhibits the reaction [Lipopolysaccharides results in increased phosphorylation of NFKBIA protein] (PMID 21978812)
- sophocarpine inhibits the reaction [Lipopolysaccharides results in increased expression of NOS2 protein] (PMID 21978812)
- sophocarpine inhibits the reaction [Lipopolysaccharides results in increased expression of PTGS2 protein] (PMID 21978812)
- sophocarpine inhibits the reaction [Lipopolysaccharides results in increased secretion of TNF protein] (PMID 21978812)
